Pathway figure: Metabolic reprogramming orchestrates liver regeneration
Paper: Liver regeneration: cytokine regulation targeting hepatocytes and beyond. Ting Xiao, et al. Life Med. 2026 Feb;5(1). PMC12978310, F6
Automatic matches of the figure's words to Homo sapiens gene names (unchecked): FAS, IL6R, SOCS3, HGF, PPARA, STAT3, CCND1, PFKFB2, FOXM1, BAS, FGFR4

Caption: Metabolic reprogramming orchestrates liver regeneration. During liver regeneration, nutritional status serves as a critical regulator: caloric restriction promotes the expression of pro-mitogenic mediators including IL-6 and HGF, whereas glucose supplementation suppresses cell cycle progression via induction of p21/p27 and downregulation of FOXM1. BAs signaling through the FXR receptor orchestrates regenerative processes along the gut–liver axis, activating hepatic FOXM to drive cell cycle progression while stimulating the intestinal FGF15/FGFR4 pathway, which concurrently fine-tunes hepatic glucose homeostasis. Meanwhile, free fatty acids from various metabolic sources support regeneration through β-oxidation for energy production or esterification into triglycerides for membrane biosynthesis. Gut microbiota-derived SCFAs are directly incorporated into phospholipids and enhance hepatocyte proliferation by upregulating key lipogenic enzymes including SCD1 and FASN. Furthermore, the zinc finger protein A20 facilitates STAT3-mediated proliferative signaling through suppression of SOCS3. The termination phase of regeneration is ultimately mediated by PP2A, which attenuates proliferative drive by suppressing the Akt/GSK-3β/cyclin D1 axis and inhibiting glycolytic flux via PFKFB2, thereby ensuring the return to metabolic homeostasis upon completion of the regenerative process. BAs, bile acids; FXR, farnesoid X receptor; CYP7α1, 7α-hydroxylase; FOXM1, forkhead box M1; FFA, free fatty acids. SCD1, stearoyl-CoA desaturase 1; FASN, fatty acid synthase. The figure was created with BioRender
